A compound

Properties
  Formula: C8H16N3O8P
  Exact mass: 313.0675
  Mol weight: 313.20

Reactions
  ATP + this compound <=> ADP + Orthophosphate + Aminoimidazole ribotide (R04208, EC 6.3.3.1)
  ATP + 5'-Phosphoribosyl-N-formylglycinamide + L-Glutamine + H2O <=> ADP + Orthophosphate + this compound + L-Glutamate (R04463, EC 6.3.5.3)

Pathways
  Purine metabolism (map00230)
  Metabolic pathways (map01100)
  Biosynthesis of secondary metabolites (map01110)

Modules
  De novo purine biosynthesis, PRPP + glutamine => IMP (M00048)

Classification
  Glycosides > N-glycosides

This compound is 2-(Formamido)-N1-(5'-phosphoribosyl)acetamidine.
KEGG compound C04640
Also called: 1-(5'-Phosphoribosyl)-N-formylglycinamidine; 5'-Phosphoribosyl-N-formylglycinamidine; 5'-Phosphoribosylformylglycinamidine; 2-(Formamido)-N1-(5-phospho-D-ribosyl)acetamidine

Cross-references
  PubChem: 7229
  NIKKAJI: J2.752.466D
